Organism: Homo sapiens

Regulation collected from pathway and interaction resources:
- PRKCD (Protein kinase C delta type) activates [this gene product] [PhosphoSite, SIGNOR; PMID 25419709]
- Transcription factors without a cited paper, each regulates transcription of [this gene product]: FOXO4, FOXO6 [JASPAR, KEGG, DoRothEA confidence C]
- Phosphorylation at Ser178 by PRKCD [PhosphoSite, SIGNOR; PMID 25419709]
- Binding partners, no direction known: CUL1 [HINT, HPRD, InnateDB, SPIKE; PMID 16278047, 20473970, 17145710]; SKP1 [BioGRID, HINT, HPRD, HuRI, InnateDB, IntAct, SPIKE; PMID 18287534, 16278047, 20473970, 32296183, 17145710]

Intercellular roles and location: intracellular

Target: FBXO25
Identifier: Q8TCJ0
Protein name: F-box only protein 25